Pathway figure: Somatic Liver Knockout (SLiK): A quick and efficient way of generating liver-specific knockout mice using multiplex CRISPR/Cas9 gene editing
Paper: Somatic Liver Knockout (SLiK): A quick and efficient way of generating liver-specific knockout mice using multiplex CRISPR/Cas9 gene editing. Collin G. Johnson, et al. Curr Protoc Mol Biol. ;130(1):e117-e117. PMC7500866, F1
Candidate Homo sapiens genes, from OCR of the figure and alias matching: SLK, HPD, HGD, FAH, HPDL
Candidate Mus musculus genes, from OCR of the figure and alias matching: Slk, Hpd, Hgd, Fah, Hpdl

Caption: Hereditary tyrosinaemia type I (HT-I) is a lethal inborn error of metabolism caused by a deficiency in fumarylacetoacetate hydrolase (FAH), which catalyzes the fifth and final step of tyrosine catabolism. (A) Normal catabolism and disorders associated with tyrosine catabolism. (B) Untreated HT-I: Accumulation of toxic catabolites with deleted or non-functional FAH enzyme. Fah−/− mice die as neonates due to hepatotoxicity. (C) Treated HT-I: The lethal phenotype of HT-1 is rescued by the small molecule inhibitor nitisinone (NTBC), which blocks hydroxyphenylpyruvate dioxygenase (HPD), an upstream enzyme in the tyrosine pathway. (D) Metabolic pathway reprogramming: Rescue of HT-1 by CRISPR-mediated deletion of HPD. (E) Somatic liver knockout (SLiK): Using CRISPR to excise critical exons of the HPD gene confers resistance to hepatotoxicity in Fah−/− mice, resulting in a positive selection advantage for HPD-edited cells. By simultaneously targeting HPD and a separate GOI, edited cells are able to repopulate the whole liver after only a few weeks.
